Biosynthesis and cycling of s-adenosylmethionine
Xylan in the Middle: Understanding Xylan Biosynthesis and Its Metabolic Dependencies Toward Improving Wood Fiber for Industrial Processing. Martin P. Wierzbicki, et al. Front Plant Sci. 2019;10:176. PMC6397879, F5

Biosynthesis and cycling of s-adenosylmethionine. For s-adenosylmethionine (SAM) to be produced, methionine needs to be biosynthesised first which requires sulfide, the cofactor acetyl-CoA as well as the two amino acids aspartate and serine. There are three possible sources from which serine can be derived, with the glycolate pathway (light blue) being predominant in autotrophic tissues and the phosphorylated pathway (purple) predominating in heterotrophic tissues, whereas the metabolic context of the glycerate pathway (orange) is still unknown. SAM SYNTHETASE (50) is the enzyme responsible for converting methionine into SAM (). SAM can then be used by countless methyltransferases, which in turn add a methyl to their target molecule, releasing S-adenosylhomocysteine (SAH) as a by-product (; dark blue). The SAH released from these reactions is recycled through the action of SAH HYDROLASE (SAHH; 52; ; ) which yields adenosine and homocysteine that is subsequently converted to methionine by METHIONINE SYNTHASE (MS; 49; red) using a folate cofactor (; ). Due to the importance of SAM, homeostasis needs to be maintained, which occurs through the action of SAM:METHIONINE S-METHYLTRANSFERASE (53) which converts SAM and methionine into S-methylmethionine (SMM) and SAH (green). SMM produced in the leaves, can be moved into the phloem and transported to different tissues. The accumulation of SMM and methionine in the seeds is done in both a spatial and temporal manner (), but whether the SMM cycle is used in other non-reproductive tissues such as xylem during SCW formation is still unclear. This pathway is the most common source of SAM in seeds. SMM produced in the leaves arrives at the seeds via the phloem, and HOMOCYSTEINE S-METHYLTRANSFERASE (54) subsequently uses the SMM and homocysteine to produce two methionine molecules (). The accumulation of SMM and methionine in the seeds is done in both a spatial and temporal manner (), but whether the SMM cycle is used in other non-reproductive tissues such as xylem during SCW formation is still unclear. Unidirectional arrows indicate irreversible reactions, bidirectional arrows indicate reversible reactions, whereas lines with multiple numbers next to it indicates multiple enzymatic reactions. Key metabolites are highlighted in square boxes. The enzymes (26–54) represented by each number can be found in , along with additional information such as gene ID and cellular localisation. Several enzymatic steps are repeated from .
